Pathway figure: Oncolytic Virus-Mediated Targeting of the ERK Signaling Pathway Inhibits Invasive Propensity in Human Pancreatic Cancer
Paper: Oncolytic Virus-Mediated Targeting of the ERK Signaling Pathway Inhibits Invasive Propensity in Human Pancreatic Cancer. Takeshi Koujima, et al. Mol Ther Oncolytics. 2020 Jun 26;17:107-117. PMC7163052, GA1
Possible Homo sapiens genes, matched automatically to the figure's text: EGR1, KRAS, NGF, GDNF

Caption: Figure.
